HX 630
Magallana gigas, Comparative Toxicogenomics Database, MeSH C422175

HX 630 results in increased activity of protein:
- RXR (PMID 30639747)

Interactions in context:
- HX 630 results in increased activity of [RAR protein binds to RXR protein] (PMID 30639747)

Effects on cell and tissue processes:
- [HX 630 results in increased activity of [RAR protein binds to RXR protein]] which results in increased negative regulation of DNA-templated transcription, in COS Cells (PMID 30639747)
- [HX 630 results in increased activity of RXR protein] which results in increased positive regulation of DNA-templated transcription, in COS Cells (PMID 30639747)
